Hoxd12 (MGI:MGI:96204)
Organism: Mus musculus
Type: Gene Ontology causal activity model

Annotated activities:
- Hoxd12 acts causally upstream of or within skeletal system development [mutant phenotype: PMID 8620844]
- Hoxd12 acts causally upstream of or within embryonic digit morphogenesis [genetic interaction: PMID 8900279]
- Hoxd12 acts causally upstream of or within pattern specification process (occurs in hand) [genetic interaction: PMID 8900279]
- Hoxd12 acts causally upstream of or within pattern specification process (occurs in foot) [genetic interaction: PMID 8900279]
- Hoxd12 has protein binding; input Meis1 [physical interaction: PMID 9343407]
Other statements:
- Hoxd12 (part of transcription regulator complex) [direct assay: PMID 9343407]